N-eicosanoyl-sn-glycero-3-phosphoethanolamine (cpd41373) in ModelSEED biochemistry

formula C25H51NO7P, charge -1; SMILES CCCCCCCCCCCCCCCCCCCC(=O)NCCOP(=O)([O-])OC[C@H](O)CO; InChIKey PWCYQOOJUCZCAO-XMMPIXPASA-M

Synonyms: (2R)-2,3-dihydroxypropyl 2-(icosanoylamino)ethyl phosphate

ChEBI 85228

Formed in:
- H2O + N-eicosanoyl-1-(9Z-octadecenoyl)-sn-glycero-3-phosphoethanolamine => H+ + Oleate + N-eicosanoyl-sn-glycero-3-phosphoethanolamine (rxn52074)
Consumed in:
- H2O + N-eicosanoyl-sn-glycero-3-phosphoethanolamine <=> H+ + Glycerol-3-phosphate + N-eicosanoyl ethanolamine (rxn52085)